Pathway figure: CaMKII activation in early diabetic hearts induces altered sarcoplasmic reticulum-mitochondria signaling
Paper: CaMKII activation in early diabetic hearts induces altered sarcoplasmic reticulum-mitochondria signaling. Marilen Federico, et al. Sci Rep. 2021;11:20025. PMC8501049, F10
Candidate Homo sapiens genes, from OCR of the figure and alias matching: RYR2, MFN2, MCU

Caption: Conclusion and discussion cartoon. Scheme representing the CaMKII pathway of mitochondria alterations produced by prediabetes (right) with respect to normal CD (left). CaMKII, Ca2+-Calmodulin kinase II. SR, sarcoplasmic reticulum. RyR2, ryanodine receptor 2. Grp75, glucose-regulated protein 75. Mfn2, Mitofusin 2. VDAC, voltage-dependent anion channel, MCU, mitochondrial Ca2+ uniporter. Drp1, dynamin-regulated protein 1. ETC, electron transport chain.
